A KEGG ortholog group

## Reactions catalysed
  Citrate <=> Acetate + Oxaloacetate (R00362)

## Pathways
  Two-component system (map02020)

This ortholog is citrate lyase subunit gamma (acyl carrier protein).
KEGG ortholog K01646
Symbol: citD

## Genes in model organisms
  Escherichia coli K-12 MG1655: citD

## Cross-references
  COG: COG3052

## References
  Bott M and Dimroth P. Klebsiella pneumoniae genes for citrate lyase and citrate lyase ligase: localization, sequencing, and expression. Mol Microbiol 14:347-56 (1994) PMID:7830578
